Regulon: SUM1 regulon
Organism: Saccharomyces cerevisiae S288c
Source: YEASTRACT+
Targets: 793 genes: 320 with DNA binding evidence, 544 with expression evidence, 71 with both
Sign: positive means that the factor raises the gene's expression
Systematic name: YDR310C
Product: Sum1p

ChIP (direct evidence; Bedalov 2003, PMID 12972620). Strain S288c. Condition: YPD medium; mid-log phase. Genes bound (2):
TNA1, BNA2

ChIP (direct evidence; Ahmed 2009, PMID 19528232). Strain S288c. Condition: meiotic cells. Genes bound (1):
SMK1

ChIP (direct evidence; Kahana 2010, PMID 20739709). Strain S288c. Condition: SD medium with glutamic acid as a nitrogen source. Genes bound (1):
IME1

ChIP (direct evidence; Kahana-Edwin 2013, PMID 24236068). Strain S288c. Condition: haploid cells  - minimal medium. Genes bound (1):
IME1

RT-PCR - wt vs mutant promoter sequence (direct evidence; Xie 2016, PMID 27362276). Strain S288c. Condition: SPII - 8, 10h. Genes positively regulated (1):
ORC1

Chip-on-chip (direct evidence; Lee 2002, PMID 12399584). Strain S288c. Condition: YPD medium; mid-log phase. Genes bound (112):
RTC2, YSW1, FZO1, DTR1, YCL065W, KTA1, SPS22, PPH22, BDF2, MPS1, YDL026W, RMD1, YDR042C, SIR4, PHM6, SUM1, TFB1, ASP1, MRPL35, DIT2, DIT1, SPS2, SPS1, PAU10, NUP157,
FET5, YFL040W, HXT10, AUA1, ROG3, RRT5, SPO74, FLC3, YGL138C, SEC27, PEF1, SPR3, RAD2, TNA1, EPT1, GND1, SSP1, PFS1, RPL16A, SNL1, YVH1, DAL1, DAL4, BNA1, MIR1,
EAF6, COY1, STE3, YKL177W, YKR015C, YKR033C, DAL80, DID2, YLL065W, HSP104, SPO75, ORC3, SRL2, CRR1, CDA1, FKS1, GAS2, EPO1, SCS7, PAU19, HXT14, PFS2, SPS18, PAU6, YOL162W,
TPT1, YOL024W, AUS1, ASE1, YOR072W, NPT1, SAS5, SEC63, OSW1, TIM18, SPS4, YOR314W, YOR365C, YOR366W, SCP1, HSP82, SPO19, GPI2, PMT2, FUN30, KAP104, FIG1, PFF1, ECM8, TEC1,
GYP6, LOH1, IRC18, YJR027W, YJR028W, YJR026W, SNR37, SNR61, YJR029W, YNCE0013W, YNCG0046W, YNCH0016C

Chip-on-chip (direct evidence; Harbison 2004, PMID 15343339). Strain S288c. Condition: YPD medium; mid-log phase. Genes bound (60):
YSW1, FZO1, DTR1, KTA1, SPS22, PPH22, YDL186W, YDR042C, PHM6, SUM1, TFB1, MRPL35, DIT2, DIT1, SPS2, SPS1, YFL040W, AUA1, PES4, RRT5, SPO74, YGL138C, SEC27, SPR3, GND2,
RAD2, TNA1, SSP1, PFS1, DAL1, DAL4, BNA1, MIR1, BNA2, YJR079W, YKR033C, DID2, SRL2, GAS2, SCS7, HXT14, PFS2, TPT1, SAS5, SEC63, OSW1, SPS4, YOR314W, YOR365C, SCP1,
TAF14, PMT2, KAP104, FAT1, GYP6, YJL043W, YJR027W, YJR028W, YJR026W, YJR029W

Chip-on-chip (direct evidence; Workman 2006, PMID 16709784). Strain S288c. Genes bound (54):
YSW1, FZO1, DTR1, KTA1, SPS22, PPH22, YDL186W, SUM1, TFB1, MRPL35, DIT2, DIT1, SPS2, SPS1, YFL040W, AUA1, YGL138C, SEC27, SPR3, RAD2, TNA1, SSP1, PFS1, DAL1, DAL4,
BNA1, MIR1, BNA2, DID2, SRL2, CRR1, FRE1, SCS7, HXT14, PFS2, TPT1, NRT1, SAS5, SPS4, SFG1, YOR365C, SCP1, TAF14, GCR1, NOC4, ASN1, PMT2, KAP104, FAT1, GYP6,
YJL043W, LOH1, IRC18, YMR272W-B

ChIP-exo (direct evidence; Rossi 2021, PMID 33692541). Strain BY4741. Condition: YPD medium, 25.C. Genes bound (243):
YAL064W, TEF2, ADH5, RTC2, YSW1, DTR1, SPS22, YCR025C, FMP45, CDC13, GDH2, YDL186W, SRF1, YDL114W, NDE2, MPS1, MRX9, GAL3, SNQ2, ENA2, SPR28, PHM6, PRO1, CFT1, SUM1,
MRPL35, ARO10, SPS2, AGE1, API2, DLD3, YEL023C, TIR1, ARB1, PHM8, CAJ1, SWI4, RSP5, FET5, YFL040W, GAT1, MDJ1, YFL015C, HSP12, HXT10, DCV1, RRT5, RPL29, QCR6, PHO4,
ZRT1, SPO74, RPL9A, RRT6, TIP20, YGL138C, SEC27, PUS2, PYC1, BIL2, PUF4, CAX4, ACB1, ORM1, KSS1, BUD9, MUP1, PEF1, SPR3, VPS62, BTN2, TDH3, RAD2, RPL8A, ARG4,
CIC1, ENO2, PFS1, IMA3, CSS1, POT1, BNR1, PRM5, SWE1, ASG7, MRS3, BNA1, BNA2, YJR146W, HMS2, BAT2, PXA2, FAT3, COY1, STE3, DGR2, OAC1, VMA5, YKR015C, DAL80,
YKR041W, UTH1, YLL056C, YLL053C, AQY2, TPO1, ISA1, SPO75, SRL2, EMP70, GIS3, CCW12, SLS1, RRN5, TOS4, CRR1, CDA1, CDA2, CDC25, FKS1, GAS2, TAL1, ILV5, BDF1, DIF1,
CAR2, SEG1, SPG4, ILV2, NCW1, STO1, RPS16A, FDO1, PEP5, FUS2, ADG3, SCS7, NIP1, UPA2, PEX6, HXT14, PCL1, SPS18, SPS19, RPL9B, IDH1, NCE103, YNR077C, ZPS1, TPT1,
MAM3, LDS2, PSK2, DIS3, TAT2, RPL3, NRT1, WHI5, RPS28A, GLN4, FYV12, SER1, RPB10, SAS5, SPR2, DFR1, SEC63, OSW1, DSE3, RBL2, PNT1, YOR268C, RAX1, YOR302W, CPA1,
SLY41, SNU66, SPS4, FRT1, MYO2, GDS1, CIR2, YOR365C, DIP5, YPL261C, CUB1, BBP1, YAR1, FMP40, FLC1, RPL1A, RPS9A, GPI2, GCR1, LCL1, GLN1, VMA13, NHP6A, YPR053C, SMK1,
TEF1, RPL11A, PRE2, AXL1, CTR1, YPR127W, LOA1, NOC4, ASN1, PMT2, FUN26, LDS1, PSK1, SSA1, EFB1, YAT1, SWH1, FUI1, GAL7, GAL10, GAL1, GIP1, ZTA1, RPS11B, BAP2,
TAT1, ECM8, MIS1, SDH9, GYP6, YJL043W, YCR024C-B, YGR035W-A, YHR050W-A, DPI8, DPA10, YLR342W-A, YLR406C-A, YMR272W-B, YOL019W-A, YAR035C-A, YDR524W-C, YDL022C-A

Northern blot - wt vs TF mutant (indirect evidence; Xie 1999, PMID 10562556). Strain S288c. Condition: SD medium; mid-log phase. Genes negatively regulated (2):
SPR3, SMK1

lacZ - wt vs TF mutant (indirect evidence; Xie 1999, PMID 10562556). Strain S288c. Condition: SD medium; mid-log phase. Genes negatively regulated (1):
NDT80

Northern blot - wt vs TF mutant (indirect evidence; Lindgren 2000, PMID 11101521). Strain S288c. Condition: early and late phase of the sporulating program (0-4h and 24h of incubation in sporulating medium, respectively). Genes negatively regulated (2):
SPR3, SMK1

Northern blot - wt vs TF mutant (indirect evidence; Pak 2002, PMID 12192041). Strain S288c. Condition: cells harvested 2h after transfer  to sporulation medium (SPO). Genes negatively regulated (1):
NDT80

lacZ - wt vs TF mutant (indirect evidence; Pak 2002, PMID 12192041). Strain S288c. Condition: YPD medium; mid-log phase. Genes negatively regulated (2):
SPS4, SMK1

 (Bedalov 2003, PMID 12972620). Strain S288c. Genes regulated, sign not stated (1):
BNA1

RT-PCR - wt vs TF mutant (indirect evidence; Valenzuela 2006, PMID 16272409). Strain S288c. Genes regulated, sign not stated (1):
MATA1

lacZ - wt vs TF mutant (indirect evidence; Gurvitz 2009, PMID 19583587). Strain yAG561. Condition: Liquid oleic acid medium (YPO). Genes negatively regulated (1):
SPS18

RT-PCR - wt vs TF mutant (indirect evidence; Gurvitz 2009, PMID 19583587). Strain yAG561. Condition: Liquid oleic acid medium (YPO). Genes negatively regulated (3):
SPS18, SPS19, SMK1

Microarray analysis - wt vs TF mutant (indirect evidence; Reimand 2010, PMID 20385592). Strain S288c. Condition: YPD medium; mid-log phase. Genes negatively regulated (1):
YML047W-A

Microarray analysis - wt vs TF mutant (indirect evidence; Weiner 2012, PMID 22912562). Strain S288c. Condition: YPD medium; mid-log phase. Genes positively regulated (1):
HXT1

RT-PCR - wt vs TF mutant (indirect evidence; Li 2013, PMID 23710766). Strain S288c. Condition: YPD - 6h diauxic shift. Genes negatively regulated (2):
ENO2, PDC1

Western blot - wt vs TF mutant (indirect evidence; Laskar 2015, PMID 25384977). Strain S288c. Condition: Cells carrying the empty vector vs the Hsp82 overexpression plasmid (SLY77), with anti-Sir2 antibodies, SC medium. Genes positively regulated (1):
SIR2

RT-PCR - wt vs TF mutant (indirect evidence; Poos 2016, PMID 26908654). Strain S288c. Condition: Control. Genes negatively regulated (1):
EST1

Western blot - wt vs TF mutant (indirect evidence; Xie 2016, PMID 27362276). Strain S288c. Condition: SPII - 2, 4, 6, 8, 10h. Genes negatively regulated (1):
SMA2

RT-PCR - wt vs TF mutant (indirect evidence; Jaiswal 2017, PMID 29066473). Strain BY4742. Condition: YPD. Genes negatively regulated (4):
SPR3, CDA1, SMA1, LOH1

Beta-gal - wt vs TF mutant (indirect evidence; PMID 40816512). Strain BY4743. Condition: YPD medium + 0.2M CaCl2 (calcium stress). Genes positively regulated (1):
CMK2

Microarray analysis - WT vs TF Deletion (indirect evidence; Pierce 2003, PMID 12832469). Strain W303-1A. Condition: Yeast cultures were grown in yeast extract-peptone-dextrose to mid-log phase. Genes negatively regulated (53):
SEO1, DTR1, SPO23, FRM2, ADH7, YDL114W, SPS2, SPS1, MAM1, YFL012W, PES4, YGL230C, SPO74, YGL138C, BIL2, SPR3, YGR259C, TNA1, YGR273C, YNG2, MSR1, MRPL6, DAL1, BNA1, BNA2,
YJR079W, LIH1, STE3, SPO75, AFB1, YLR041W, TIS11, BNA5, YLR232W, CDA1, GAS2, SNZ1, YNL319W, HXT14, SPO21, LDS2, YOL024W, SPR2, OSW1, YOR365C, SMK1, LDS1, BNA4, FIG1, GIP1,
YJL043W, LOH1, IRC18

Microarray analysis - WT vs TF Deletion (indirect evidence; Reimand 2010, PMID 20385592). Strain BY4741; S288C; R1158. Condition: Standard YPD conditions Dataset ewxtracted from The Longhorn Array Database (LAD). Transcription factor gene deletion. Genes positively regulated (285):
YBR089W, FES1, TPS1, CKS1, ATG42, ARA1, IFA38, UMP1, GDT1, PGI1, KTR4, OM14, ARC40, TSC10, YBR287W, COS2, CHA1, APA1, RVS161, YCR013C, YCR050C, CPR4, AIM6, OST4, SSB1,
YDL211C, HNT1, RPS16B, YET3, PRM7, YDL023C, GPD1, YDL012C, TPI1, IPT1, SED1, TMS1, VPS61, YDR154C, HSP42, CRF1, HTA1, ADK1, YDR230W, SUM1, YFT2, YDR338C, YPR1, DFM1, PFA5,
MFA1, YEL077C, HXT13, PRB1, HYP2, AFG3, EDC2, ERG28, ALD5, GET2, AVT6, DSE1, COS4, HIS2, PDE1, VRG4, YGL199C, YIP4, HUR1, CUP2, RPL1B, RPS2, GUP1, OCH1, PNC1,
SCW11, LEU1, MCY1, THG1, YGR026W, PIL1, LSB1, YGR137W, HUA1, ERV29, COS6, COS8, GOS1, AIM17, LAG1, ERG11, ARG4, TRR2, DSE2, SOL3, SVP26, GND1, RPN10, UBP7, AYR1,
POR2, AIM19, ARC15, GPP1, MMF1, PCL7, CBR1, BCY1, LYS1, HYR1, YIR043C, YIR044C, ELO1, RPS22A, QCR8, CIS3, YJL152W, SNA3, PRE3, YJR015W, ILV3, MDE1, VPS55, ANB1, RPS5,
HOM6, URA1, EMC3, ADD66, YKL153W, GPM1, NNR2, MCR1, MRP8, SDH3, CWP1, YKL091C, YET1, PHD1, YKL036C, UGP1, RPL14A, TVP38, UBI4, POM33, COX19, AAT2, PER33, ALT1, ICT1,
YLR101C, YPS1, YPS3, NCW2, CPR6, YLR257W, RPS28B, YLR269C, DCS1, YLR294C, NMA1, MID2, ORM2, ADE13, STP3, PUN1, URA4, VMA6, COS3, ERO1, ERG13, PRE8, RPL6A, ERV41, UBC7,
IMP2, TVP18, ADH3, HFD1, ASI1, YMR119W-A, ADE17, GAT2, ALD3, EAR1, GAS3, FSH2, ZRC1, YMR294W-A, GSR1, LIP1, ADH2, YMR304C-A, SCW10, DIA1, YMR316C-A, FET4, ERR3, COS1, KRE1,
RFA2, BXI1, HCH1, PDR17, YGP1, YNL146W, APP1, MLF3, YNL058C, YNL057W, OCA2, POR1, COX5A, SIS1, PET8, SOL1, ARC35, MRPS12, LYS9, HOL1, MNT4, YNR061C, GRE2, RIB4, PFK27,
VPS68, MCH4, YPQ1, DSC2, ARG1, OPI10, CMK2, YOL014W, HTZ1, ALG6, TMC1, CDC21, HIS3, YOR203W, RCN2, WTM1, VPH1, YOR292C, MBF1, DGK1, YOR385W, RBD2, HSP82, RPL1A, SAR1,
THI6, PGC1, TPK2, OXR1, SVS1, PRM4, ATG5, HHO1, YDC1, HTC1, SUR1, PHO85, SWI1, CIP1, LSP1, YOP1, TKL1, SYT1, PIN3, FUN26, UIP3, HEK2, HTA2, HTB2, RCR1,
ETR1, CSG2, MRX18, YBR071W, POL30, KHA1, YJL068C, LAS21, KAR2, CSH1

Microarray analysis - WT vs TF Deletion (indirect evidence; Reimand 2010, PMID 20385592). Strain BY4741; S288C; R1158. Condition: Standard YPD conditions Dataset ewxtracted from The Longhorn Array Database (LAD). Transcription factor gene deletion. Genes negatively regulated (240):
PHO5, YSW1, CNS1, DTR1, SPO23, PHO89, SPB1, SPS22, FRM2, SAS10, YDL152W, MRK1, YDR042C, UPS3, YDR239C, DON1, PHM6, BFR2, SSF2, OMS1, FIT1, NOP16, LDM1, MAM1, MAG1,
SNZ3, YFL040W, BUD27, HSP12, YFL012W, HXT10, DCV1, PES4, RRT5, BNA6, ZRT1, YGL230C, ROK1, YGL138C, CGR1, BIL2, SPR3, CAF130, ENP2, HGH1, SNG1, YHB1, RAD2, YGR259C, TNA1,
YGR273C, PXR1, YHL012W, CUP1-1, YHR054C, CUP1-2, ANS1, SPL2, SSP1, PFS1, FLO5, YHR212C, PHO12, REV7, RRT14, YIL100W, BMT5, DAL1, VTH2, INO1, BNA1, CYC1, ISY1, CBF1, BNA2,
YJR079W, LIH1, JHD2, THI11, SOR1, STE3, YKL177W, EBP2, NNK1, LTV1, ABF1, YKR015C, DBP7, DAL80, ECM4, GEX2, YLL067C, RIX7, SPO75, AFB1, YLR041W, MLO50, OSW2, FYV7, SRL2,
SMC4, TIS11, CRR1, BNA5, YLR232W, EST1, THI7, PIG1, DBP9, CDA1, CDA2, IMH1, ATG39, SPO77, GAS2, VIP1, CTR3, YLR416C, YLR428C, YLR462W, YLR463C, YLR464W, YRF1-5, ZDS2, SMA2,
PRM6, RRN11, BUD22, SPO20, PEX9, CTF13, SNO1, SNZ1, MTG1, YKU80, FUS2, ADG3, YMR254C, YMR316C-B, YMR317W, DDI2, SNO2, SNZ2, THI12, MDJ2, YNL319W, HXT14, KRI1, PRM1, JJJ1,
YNL205C, SPS18, YNL203C, NOP13, TEP1, NOP15, YNL034W, YNL018C, PUL4, YNR064C, YNR071C, HXT17, YOL163W, YOL162W, YOL160W, HXT11, FRE7, PPM2, GAS4, TPT1, IZH4, SPO21, ATG34, LDS2, YOL046C,
YOL024W, SIN3, DNL4, AUS1, NRT1, YOR072W, SPR1, THI72, SPR2, APC5, OSW1, RRP36, MUM3, ISW2, MCH5, YOR314W, UBC11, YOR345C, REV1, PYK2, YOR364W, YOR365C, YOR366W, FDH1, PLC1,
HFI1, BMS1, MF(ALPHA)1, NOP53, SPO19, EEB1, YPL044C, NOP4, SRL4, SMA1, ECM23, VTC3, CTF19, IRC15, RRP12, SMK1, YPR077C, MAK16, LDS1, SWH1, YAR053W, YAR069C, PHO11, MIX23, BNA4,
GIP1, REG2, CNM1, RPG1, NET1, YJL043W, LOH1, IRC18, YPL276W, FDH2, HXT12, YBL101W-A, YCL020W, YDR261W-A, YFL002W-B
